3-[(R)-glyceryl]-diphospho-5'-guanosine (cpd38838) in ModelSEED biochemistry

formula C13H16N5O14P2, charge -3; SMILES Nc1nc2c(ncn2[C@@H]2O[C@H](COP(=O)([O-])OP(=O)([O-])OC[C@@H](O)C(=O)[O-])[C@@H](O)[C@H]2O)c(=O)[nH]1; InChIKey UBONPDGCIQEDRL-QWEIRQIHSA-K

Synonyms: 3-(D-glyceryl)-diphospho-5'-guanosine

MetaCyc CPD-22709; ChEBI 147306

Formed in:
- GTP + H+ + 3-Phosphoglycerate <=> PPi + 3-[(R)-glyceryl]-diphospho-5'-guanosine (rxn55466)
Consumed in:
- 7,8-didemethyl-8-hydroxy-5-deazariboflavin + 3-[(R)-glyceryl]-diphospho-5'-guanosine <=> H+ + GMP + oxidized 3PG-factor420-0 (rxn55467)